Organism: Schizosaccharomyces pombe
Source: Gene Ontology annotations (PomBase)

Targets (3):
- ssp2 (SPCC74.03c), AMP-activated serine/threonine-protein kinase catalytic subunit Ssp2: target of protein serine/threonine kinase activity, mutant phenotype, during or as part of cellular response to nitrogen starvation, positive regulation of cell cycle switching, mitotic to meiotic cell cycle, PMID 22375066; target of protein serine/threonine kinase activity, mutant phenotype, during or as part of cellular hyperosmotic salinity response, CAMKK-AMPK signaling cascade, PMID 28515144
- cdr2 (SPAC57A10.02), serine/threonine protein kinase Cdr2: target of protein serine/threonine kinase activity, direct assay, during or as part of positive regulation of G2/M transition of mitotic cell cycle, PMID 24508166
- kin1 (SPBC4F6.06), MARK/PAR-1 kinase Kin1: target of protein serine/threonine kinase activity, experiment, during or as part of cell growth mode switching, monopolar to bipolar, positive regulation of protein localization to cell tip, PMID 29249658

Protein: ssp1
Regulator gene: SPCC297.03, calcium/calmodulin-dependent (CaMKK) protein kinase Ssp1
